RHEA:16113: cyanocobalamin reductase

Enzyme classification: EC 1.16.1.6, cyanocobalamin reductase
Equation: 2 cob(II)alamin-[cyanocobalamin reductase] + 2 hydrogen cyanide + NADP(+) = 2 cyanocob(III)alamin + 2 apo-[cyanocobalamin reductase] + NADPH + H(+)
Left side:
- 2 x cob(II)alamin-[cyanocobalamin reductase]: GENERIC:14717; reactive part cob(II)alamin (CHEBI:16304, position A); reactive part an L-alpha amino acid residue (CHEBI:83228, position B)
- 2 x hydrogen cyanide: CHEBI:18407; formula CHN, charge 0; SMILES C#N
- NADP(+) [NADP(3−)]: CHEBI:58349; formula C21H25N7O17P3, charge -3; SMILES NC(=O)c1ccc[n+]([C@@H]2O[C@H](COP(=O)([O-])OP(=O)([O-])OC[C@H]3O[C@@H](n4cnc5c(N)ncnc54)[C@H](OP(=O)([O-])[O-])[C@@H]3O)[C@@H](O)[C@H]2O)c1
Right side:
- 2 x cyanocob(III)alamin: CHEBI:17439; formula C63H88CoN14O14P, charge 0; SMILES CC1=C2N3[C@@H]4[C@H](CC(N)=O)[C@@]2(C)CCC(=O)NC[C@@H](C)OP(=O)([O-])O[C@H]2[C@@H](O)[C@H](O[C@@H]2CO)n2c[n+](c5cc(C)c(C)cc52)[Co-3]325(C#N)[N+]3=C1[C@@H](CCC(N)=O)C(C)(C)C3=CC1=[N+]2C(=C(C)C2=[N+]5[C@]4(C)[C@@](C)(CC(N)=O)[C@@H]2CCC(N)=O)[C@@](C)(CC(N)=O)[C@@H]1CCC(N)=O
- 2 x apo-[cyanocobalamin reductase]: GENERIC:14718; reactive part an L-alpha amino acid residue (CHEBI:83228)
- NADPH [NADPH(4−)]: CHEBI:57783; formula C21H26N7O17P3, charge -4; SMILES NC(=O)C1=CN([C@@H]2O[C@H](COP(=O)([O-])OP(=O)([O-])OC[C@H]3O[C@@H](n4cnc5c(N)ncnc54)[C@H](OP(=O)([O-])[O-])[C@@H]3O)[C@@H](O)[C@H]2O)C=CC1
- H(+) [hydron]: CHEBI:15378; formula H, charge 1; SMILES [H+]
Reaction SMILES (left to right): [H][C@]12[C@H](CC(N)=O)[C@@]3(C)CCC(=O)NC[C@@H](C)OP(=O)([O-])O[C@H]4[C@@H](O)[C@H](O[C@@H]4CO)N4/C=[N+](\C5=CC(C)=C(C)C=C54)[Co-3]456N1/C3=C(/C)C1=[N+]4/C(=C\C3=[N+]5/C(=C(/C)C4=[N+]6[C@]2(C)[C@@](C)(CC(N)=O)[C@@H]4CCC(N)=O)[C@@](C)(CC(N)=O)[C@@H]3CCC(N)=O)C(C)(C)[C@@H]1CCC(N)=O.*N[C@@H](*)C(*)=O.[H][C@]12[C@H](CC(N)=O)[C@@]3(C)CCC(=O)NC[C@@H](C)OP(=O)([O-])O[C@H]4[C@@H](O)[C@H](O[C@@H]4CO)N4/C=[N+](\C5=CC(C)=C(C)C=C54)[Co-3]456N1/C3=C(/C)C1=[N+]4/C(=C\C3=[N+]5/C(=C(/C)C4=[N+]6[C@]2(C)[C@@](C)(CC(N)=O)[C@@H]4CCC(N)=O)[C@@](C)(CC(N)=O)[C@@H]3CCC(N)=O)C(C)(C)[C@@H]1CCC(N)=O.*N[C@@H](*)C(*)=O.C#N.C#N.NC(=O)C1=CC=C[N+]([C@@H]2O[C@H](COP(=O)([O-])OP(=O)([O-])OC[C@H]3O[C@@H](N4C=NC5=C4N=CN=C5N)[C@H](OP(=O)([O-])[O-])[C@@H]3O)[C@@H](O)[C@H]2O)=C1>>[H][C@]12[C@H](CC(N)=O)[C@@]3(C)CCC(=O)NC[C@@]([H])(C)OP(=O)([O-])O[C@H]4[C@@H](O)[C@H](O[C@@H]4CO)N4/C=[N+](\C5=CC(C)=C(C)C=C54)[Co-3]456(C#N)N1/C3=C(/C)C1=[N+]4/C(=C\C3=[N+]5/C(=C(/C)C4=[N+]6[C@]2(C)[C@@](C)(CC(N)=O)[C@@H]4CCC(N)=O)[C@@](C)(CC(N)=O)[C@@H]3CCC(N)=O)C(C)(C)[C@@H]1CCC(N)=O.[H][C@]12[C@H](CC(N)=O)[C@@]3(C)CCC(=O)NC[C@@]([H])(C)OP(=O)([O-])O[C@H]4[C@@H](O)[C@H](O[C@@H]4CO)N4/C=[N+](\C5=CC(C)=C(C)C=C54)[Co-3]456(C#N)N1/C3=C(/C)C1=[N+]4/C(=C\C3=[N+]5/C(=C(/C)C4=[N+]6[C@]2(C)[C@@](C)(CC(N)=O)[C@@H]4CCC(N)=O)[C@@](C)(CC(N)=O)[C@@H]3CCC(N)=O)C(C)(C)[C@@H]1CCC(N)=O.*N[C@@H](*)C(*)=O.*N[C@@H](*)C(*)=O.NC(=O)C1=CN([C@@H]2O[C@H](COP(=O)([O-])OP(=O)([O-])OC[C@H]3O[C@@H](N4C=NC5=C4N=CN=C5N)[C@H](OP(=O)([O-])[O-])[C@@H]3O)[C@@H](O)[C@H]2O)C=CC1.[H+]
Status: approved, chemically balanced.
Gene Ontology function: GO:0033787 cyanocobalamin reductase (cyanide-eliminating) (NADP+) activity
Cross-references: MetaCyc 1.6.99.12-RXN; KEGG R02999

Enzymes curated in Swiss-Prot (5 proteins, 5 organisms):
- Homo sapiens (Human): MMACHC, Cyanocobalamin reductase / alkylcobalamin dealkylase (Q9Y4U1; physiological direction right-to-left; experimental; PMID:18779575, PMID:19700356, PMID:21697092, PMID:25809485)
- Bos taurus (Bovine): MMACHC, Cyanocobalamin reductase / alkylcobalamin dealkylase (Q5E9C8; physiological direction right-to-left; by similarity)
- Danio rerio (Zebrafish) (Brachydanio rerio): mmachc, Cyanocobalamin reductase / alkylcobalamin dealkylase (Q5RFU5; physiological direction right-to-left; by similarity)
- Gallus gallus (Chicken): MMACHC, Cyanocobalamin reductase / alkylcobalamin dealkylase (Q5ZL21; physiological direction right-to-left; by similarity)
- Mus musculus (Mouse): Mmachc, Cyanocobalamin reductase / alkylcobalamin dealkylase (Q9CZD0; physiological direction right-to-left; by similarity)

Literature: PMID:18779575, PMID:23270877, PMID:3134526, PMID:21697092
